Enzyme: Xaa-Arg dipeptidase
EC 3.4.13.4
Class: Hydrolases > Acting on peptide bonds (peptidases) > Dipeptidases
Also called: aminoacyl-lysine dipeptidase; N2-(4-amino-butyryl)-L-lysine hydrolase; X-Arg dipeptidase

[Reaction]
Preferential hydrolysis of Xaa!Arg, Xaa!Lys or Xaa!ornithine dipeptides

[Reactions in KEGG]
beta-Alanyl-L-lysine + H2O <=> beta-Alanine + L-Lysine (R00911)
beta-Alanyl-L-arginine + H2O <=> beta-Alanine + Amino acid(Arg-) (R03935)

[Pathways]
beta-Alanine metabolism (map00410)
Metabolic pathways (map01100)

[Comment]
Widely distributed in mammals

[Orthologs]
Xaa-Arg dipeptidase (PM20D2, K26141): human PM20D2

[History]
EC 3.4.13.4 created 1972

[References]
Kumon A et al. A peptidase that hydrolyzes Na-(gamma-aminobutyryl)lysine. Biochim Biophys Acta 200:466-74 (1970) PMID:5436646
